Kinetic measurements of one enzymatic reaction
Bacillus anthracis: branched-chain-amino-acid transaminase (EC 2.6.1.42), ilvE1 (Q81JD6). Source: Methionine regeneration and aminotransferases in Bacillus subtilis, Bacillus cereus, and Bacillus anthracis (PMID 12670965).
  forward direction; cofactor Pyridoxal phosphate; recombinant; pH 7.4, 37 °C; concentration(L-Leucine) 0.0001 to 0.01 M, Km(L-Leucine) 0.00175 ± 0.00058 M, concentration(Pyridoxal phosphate) 5e-05 M, concentration(4-Methylthio-2-oxobutanoate) 0.01 M, Vmax 7.333e-06 ± 1e-06 mol s^-1 g^-1
  forward direction; cofactor Pyridoxal phosphate; recombinant; pH 7.4, 37 °C; concentration(Pyridoxal phosphate) 5e-05 M, Vmax 7e-06 ± 3.333e-07 mol s^-1 g^-1, Km(4-Methylthio-2-oxobutanoate) 0.00095 ± 0.0002 M, concentration(4-Methylthio-2-oxobutanoate) 0.0001 to 0.01 M, concentration(L-Leucine) 0.01 M
Bacillus cereus: branched-chain-amino-acid transaminase (EC 2.6.1.42), ilvE (Q84CY6). Source: Methionine regeneration and aminotransferases in Bacillus subtilis, Bacillus cereus, and Bacillus anthracis (PMID 12670965).
  forward direction; cofactor Pyridoxal phosphate; recombinant; pH 7.4, 37 °C; concentration(4-Methylthio-2-oxobutanoate) 0.01 M, Vmax 8.667e-06 ± 1e-06 mol s^-1 g^-1, concentration(Pyridoxal phosphate) 5e-05 M, concentration(L-Leucine) 0.0001 to 0.01 M, Km(L-Leucine) 0.00209 ± 0.00072 M
  forward direction; cofactor Pyridoxal phosphate; recombinant; pH 7.4, 37 °C; Vmax 2.4e-05 ± 3.333e-06 mol s^-1 g^-1, Km(4-Methylthio-2-oxobutanoate) 0.00284 ± 0.00101 M, concentration(Pyridoxal phosphate) 5e-05 M, concentration(L-Leucine) 0.01 M, concentration(4-Methylthio-2-oxobutanoate) 0.0001 to 0.01 M
Bacillus subtilis: branched-chain-amino-acid transaminase (EC 2.6.1.42), ilvE (O31461). Source: Methionine regeneration and aminotransferases in Bacillus subtilis, Bacillus cereus, and Bacillus anthracis (PMID 12670965).
  forward direction; cofactor Pyridoxal phosphate; recombinant; pH 7.4, 37 °C; concentration(4-Methylthio-2-oxobutanoate) 0.01 M, concentration(Pyridoxal phosphate) 5e-05 M, Km(L-Leucine) 0.00278 ± 0.00076 M, Vmax 3.117e-05 ± 2.333e-06 mol s^-1 g^-1, concentration(L-Leucine) 0.0001 to 0.01 M
  forward direction; inhibited by L-Canaline; cofactor Pyridoxal phosphate; rate law Uncompetitive inhibition; recombinant; pH 7.4, 37 °C; concentration(4-Methylthio-2-oxobutanoate) 0.01 M, concentration(L-Canaline) 0 to 0.0001 M, concentration(Pyridoxal phosphate) 5e-05 M, concentration(L-Leucine) 0.001 to 0.01 M, Ki(L-Canaline) 4.841e-05 ± 1.964e-05 M
Bacillus subtilis: branched-chain-amino-acid transaminase (EC 2.6.1.42), ilvK (P39576). Source: Methionine regeneration and aminotransferases in Bacillus subtilis, Bacillus cereus, and Bacillus anthracis (PMID 12670965).
  forward direction; cofactor Pyridoxal phosphate; recombinant; pH 7.4, 37 °C; Km(L-Leucine) 0.00568 ± 0.00039 M, concentration(4-Methylthio-2-oxobutanoate) 0.01 M, Vmax 3.333e-07 ± 0 mol s^-1 g^-1, concentration(Pyridoxal phosphate) 5e-05 M, concentration(L-Leucine) 0.0001 to 0.01 M

Reaction: L-Leucine + 4-Methylthio-2-oxobutanoate <-> 4-Methyl-2-oxopentanoate + Methionine (SABIO-RK)